Chodl (MGI:MGI:2179069)
GO-CAM causal activity model. Organism: Mus musculus.

Annotated activities:
- Chodl acts causally upstream of or within regulation of neuron projection development [PMID 24067532]